Regulator: NFKB (part 3 of 7)
Species: Homo sapiens
Database: CollecTRI2
Regulator class: DNA-binding transcription factor
Content: signed links from curated resources and from text mining of abstracts (ExTRI2); counts in brackets are statements of an increase or a decrease

Activated targets, continued:
- MIF (macrophage migration inhibitory factor): ExTRI2, TRRUST (23 up, 7 down); PMID 18710704, 19640536, 16210389, 23085580, 28941594, 16002723, 24970391, 15901641 and 10 more
- FLT3: ExTRI2; PMID 22566605
- PTAFR: ExTRI2, TRRUST, DoRothEA_A (11 up, 0 down); PMID 11502209, 24612488, 9297561, 7802642, 10403752, 36682417, 15576632, 11171098 and 1 more
- SLC51B: ExTRI2; PMID 26867564
- HSPD1: ExTRI2, NTNU Curated (8 up, 0 down); PMID 19945465, 37997993, 34998273, 34453119, 33428903, 27460076
- FKBP5: ExTRI2 (2 up, 0 down); PMID 24500711, 31113877
- KRT10: ExTRI2 (3 up, 0 down); PMID 20887552, 23528210
- PAX7: ExTRI2; PMID 24084740
- SP3: ExTRI2; PMID 18053089
- IKZF3: ExTRI2 (2 up, 0 down); PMID 17383641
- HK2: ExTRI2 (4 up, 0 down); PMID 29696133, 33718248, 38044588, 36264688, 23866118
- BCCIP: ExTRI2; PMID 18440304
- IFIT1: ExTRI2 (2 up, 0 down); PMID 25889446, 15767394
- PDCD1LG2: ExTRI2 (4 up, 0 down); PMID 34957697, 26162855
- JUN: ExTRI2, GEREDB (8 up, 1 down); PMID 17310108, 10646503, 32670264, 24100343, 18307978, 22041583, 10395285, 9637410 and 4 more
- APOBEC2: ExTRI2; PMID 16427049
- CPE: ExTRI2; PMID 25374060
- PKM: ExTRI2 (8 up, 0 down); PMID 29351852, 23123196, 34499120, 26172294, 25778902, 30528714, 25748049, 29499942
- TBX15: ExTRI2 (2 up, 0 down); PMID 27327083
- AKIP1: ExTRI2 (2 up, 0 down); PMID 23604637, 32401379
- CCL23: ExTRI2; PMID 17368823
- PID1: ExTRI2 (3 up, 0 down); PMID 23927930, 28400607
- RIPK1: ExTRI2 (6 up, 0 down); PMID 26453509, 32605153, 35772362, 32961826, 27110557, 34071938, 28628031, 11551959 and 2 more
- ATG7: ExTRI2; PMID 30081297
- HLA-DRA: ExTRI2 (2 up, 0 down); PMID 16619292
- VWF (von Willebrand factor): ExTRI2, HTRI, TRRUST, TFactS, DoRothEA_A; PMID 10361125, 10848823, 27472040, 38203423, 29571895
- IL18RAP: ExTRI2; PMID 12684057
- PGP: ExTRI2 (34 up, 11 down); PMID 20813675, 29115482, 25478729, 27158936, 32203206, 33556581, 24530447, 29911380 and 32 more
- NFATC1: ExTRI2 (59 up, 2 down); PMID 25179582, 26420323, 34469786, 28088947, 17098490, 34566650, 15765185, 29698379 and 53 more
- CD226 (CD226 molecule): ExTRI2; PMID 29202043
- NR4A2: ExTRI2, HTRI, TFactS, NTNU Curated (10 up, 0 down); PMID 20018891, 11884470, 22188298, 22674155, 19923853, 27036119, 16339277
- VENTX (VENT homeobox): ExTRI2; PMID 36388981
- GFPT2: ExTRI2 (2 up, 0 down); PMID 30885209
- MSRA: ExTRI2; PMID 33658823
- MYOC: ExTRI2 (2 up, 0 down); PMID 26396484
- FCAMR (Fc alpha and mu receptor): ExTRI2 (3 up, 0 down); PMID 19682689
- MIR17HG (miR-17-92a-1 cluster host gene): ExTRI2 (2 up, 0 down); PMID 23280137, 20144951
- ASCL1: ExTRI2; PMID 32376950
- NLRP12: ExTRI2; PMID 34956178
- NKILA: ExTRI2 (2 up, 0 down); PMID 29573243, 31639408, 34658787, 33979709, 25759022, 36463340, 33093650, 30144973 and 2 more
- TYMP: ExTRI2 (4 up, 0 down); PMID 20214978, 14573775
- GDF10: ExTRI2; PMID 31381959
- NAPSB: ExTRI2; PMID 15163399
- TICAM2: ExTRI2 (2 up, 1 down); PMID 25941940, 24357726, 19723087, 33194960
- CDKN1C: ExTRI2; PMID 36283853
- MMP28 (matrix metallopeptidase 28): ExTRI2 (2 up, 0 down); PMID 31413946, 10903220
- PMAIP1: ExTRI2 (8 up, 2 down); PMID 20195489, 22128299, 22090144, 20160496, 24857986, 16705740, 15044535, 27035859 and 1 more
- YBX3: ExTRI2 (2 up, 0 down); PMID 27588122
- IL20: ExTRI2, CytReg (11 up, 0 down); PMID 17255956, 34698806, 33935453, 22745913, 17495961
- PVR (PVR cell adhesion molecule): ExTRI2; PMID 23349877
- PLOD1: ExTRI2; PMID 33420370
- IL27 (interleukin 27): ExTRI2, CytReg (5 up, 0 down); PMID 17985330, 20435892, 21044121, 29358273, 30421605, 19426678
- RASGEF1B: ExTRI2 (3 up, 0 down); PMID 32866686
- SMPD1 (sphingomyelin phosphodiesterase 1): ExTRI2; PMID 17944019
- CCNB2: ExTRI2; PMID 17452529, 28969015
- PLAU: ExTRI2, HTRI, TRRUST, TFactS, GEREDB, NTNU Curated, DoRothEA_A (115 up, 11 down); PMID 20018891, 18226221, 11689575, 17407600, 20352621, 10467400, 9914486, 20204677 and 93 more
- ERBB3: ExTRI2 (2 up, 0 down); PMID 26595522, 32206115
- GAL: ExTRI2; PMID 21352816
- CCL25: ExTRI2 (2 up, 0 down); PMID 35782530, 21368655
- LIN28B: ExTRI2 (5 up, 0 down); PMID 29707103, 31762817, 28910332, 22129484, 22348059
- TRAF1: ExTRI2, TRRUST, TFactS, SIGNOR, DoRothEA_A (47 up, 2 down); PMID 11297551, 17018379, 19343319, 9733827, 10823821, 14991743, 17673602, 9733516 and 48 more
- BCL2A1: ExTRI2, HTRI, TRRUST, TFactS, SIGNOR, DoRothEA_A (51 up, 4 down); PMID 15592513, 11880364, 12665576, 19343319, 10733571, 17000776, 10049356, 10049353 and 60 more
- PLA2G4A (phospholipase A2 group IVA): ExTRI2 (30 up, 0 down); PMID 20069553, 19280714, 26593914, 15358156, 21520062, 21702012, 27932980, 24616552 and 9 more
- EZH2: ExTRI2 (4 up, 1 down); PMID 25255445, 30716533, 36263173, 36005299, 22593192, 26773042, 19657361
- S100A7: ExTRI2; PMID 31775025, 23618129, 25622979
- BAK1: ExTRI2 (3 up, 0 down); PMID 17991745, 23140284
- TNFAIP8: ExTRI2 (8 up, 0 down); PMID 30647104, 16455304, 23280553, 14872484, 21969086, 11346652, 32976884, 14724590
- MIR215: ExTRI2 (3 up, 0 down); PMID 31042008, 34249905
- XRCC5: ExTRI2 (6 up, 0 down); PMID 12324457, 31473257, 17031478, 33979621
- FLT3LG: ExTRI2; PMID 24764515
- MIR181A1: ExTRI2 (2 up, 0 down); PMID 34483933, 29858071
- DUSP1: ExTRI2 (5 up, 3 down); PMID 18508759, 22178882, 31376731, 22171160, 22330073, 21718312, 19553005, 23637839 and 1 more
- GJA3: ExTRI2 (2 up, 0 down); PMID 20110337
- CSF2: ExTRI2, TRRUST, TFactS, CytReg, NTNU Curated, DoRothEA_A (105 up, 4 down); PMID 18285351, 11418664, 9190901, 10608823, 14741709, 24899500, 8934574, 18230685 and 91 more
- ANXA5 (annexin A5): ExTRI2; PMID 29520611
- SMURF1: ExTRI2 (4 up, 1 down); PMID 26252093, 23690607, 23042144
- NFKBIB: ExTRI2 (5 up, 0 down); PMID 16792530, 28195197, 15185841, 28448456, 15923614
- BDKRB1: ExTRI2, TRRUST, TFactS (12 up, 0 down); PMID 15705059, 9593764, 22092568, 29574744, 10614986, 12063295, 19661485
- CCNL2: ExTRI2; PMID 17179947
- SOX10: ExTRI2; PMID 23392668
- DEFA1: ExTRI2; PMID 37254949
- THEM4: ExTRI2 (2 up, 0 down); PMID 24771044
- CSF1: ExTRI2, TRRUST, TFactS, CytReg, DoRothEA_A (37 up, 9 down); PMID 18566389, 11949945, 7583532, 10919279, 21106671, 21825016, 9278333, 1883525 and 25 more
- SMAD3: ExTRI2 (2 up, 0 down); PMID 23322721, 20520770
- MYH7: ExTRI2 (2 up, 0 down); PMID 24855642
- KCNK18: ExTRI2; PMID 34702947
- NR4A1: ExTRI2, HTRI, TFactS, NTNU Curated, DoRothEA_A (5 up, 3 down); PMID 20018891, 18996961, 30821058, 20978184, 15024051, 25269081, 15964844, 32258036 and 3 more
- AHR: ExTRI2, GEREDB (6 up, 1 down); PMID 17823304, 24236236, 24302727, 30283437, 34160206, 32678826, 11470802
- PSMB9: ExTRI2, TRRUST (5 up, 0 down); PMID 18694960, 27650182, 22711534, 24116146, 7699330, 33572814
- MARCKSL1: ExTRI2; PMID 11483670
- SLC5A2: ExTRI2 (5 up, 1 down); PMID 33387601, 33864813
- CLPP: ExTRI2; PMID 33428903
- LRP5: ExTRI2; PMID 24479426
- RAD51: ExTRI2; PMID 35689636, 25310191
- PTX3: ExTRI2, HTRI, TFactS, DoRothEA_A (26 up, 3 down); PMID 18226221, 25797258, 22447522, 33617838, 30268796, 28489600, 18162608, 26644796 and 18 more
- GSTK1: ExTRI2 (3 up, 0 down); PMID 25271104, 8770536, 18554678
- RGCC: ExTRI2; PMID 26134570
- MMP8: ExTRI2 (14 up, 0 down); PMID 36005758, 31279213, 26848572, 36608565, 28009484, 27050077, 36040233, 29071384 and 6 more
- STAT5A: ExTRI2 (3 up, 0 down); PMID 12208876, 19090486, 10050877, 10959420, 24756903
- MIR31HG (MIR31 host gene): ExTRI2 (3 up, 0 down); PMID 30180891, 27334046, 31639408
- ADAMTS4: ExTRI2 (23 up, 0 down); PMID 37216221, 25494317, 37662374, 23602832, 37354697, 18050214, 26438479, 16798739 and 11 more
- PRMT5: ExTRI2 (8 up, 0 down); PMID 28087667, 30941147, 31123343, 38156384, 34345285
- FGFR3: ExTRI2; PMID 33100272
- FCGR1A: ExTRI2 (2 up, 0 down); PMID 16516295, 9748323
- NAB2: ExTRI2; PMID 23287717
- CCL7: ExTRI2 (8 up, 1 down); PMID 18418217, 23374966, 12854631, 35470579, 18603409, 33889575
- PLCB2: ExTRI2; PMID 27465150
- MAT2A: ExTRI2, HTRI, TRRUST, TFactS, DoRothEA_A (13 up, 0 down); PMID 18226221, 14530285, 30926424, 21247894, 26418898, 21406062
- IL6ST: ExTRI2; PMID 15870116, 30586414, 22836752, 20511707
- PLIN1: ExTRI2, TRRUST (4 up, 0 down); PMID 17272828, 24219284
- MIR186: ExTRI2; PMID 28394356
- CD38: ExTRI2, TRRUST (14 up, 0 down); PMID 17322278, 18341691, 18441094, 31035088, 20736369, 35597525, 16571778, 22027397 and 8 more
- ACHE: ExTRI2 (2 up, 0 down); PMID 33163344, 35129858
- TBX19: ExTRI2; PMID 10554288
- WNK4 (WNK lysine deficient protein kinase 4): ExTRI2 (2 up, 0 down); PMID 35272484, 34489970
- PENK: ExTRI2 (3 up, 0 down); PMID 11595755, 1990263
- ROR2: ExTRI2; PMID 34542891
- TFF3: ExTRI2, TRRUST, DoRothEA_A (4 up, 3 down); PMID 12912861, 12297725, 34279728, 26782605, 15177881
- ODAM: ExTRI2; PMID 34787682
- CASP1: ExTRI2 (23 up, 0 down); PMID 25907558, 35293848, 26174535, 37026001, 25815426, 32104285, 9218757, 34997266 and 17 more
- PLK3: ExTRI2 (2 up, 0 down); PMID 15671037
- KCNJ11: ExTRI2 (2 up, 0 down); PMID 29108994
- CH25H: ExTRI2 (2 up, 0 down); PMID 34551004, 31083674
- CARD8: ExTRI2, TRRUST; PMID 17878386
- CTSB (cathepsin B): ExTRI2, TRRUST, TFactS, DoRothEA_A (13 up, 3 down); PMID 15102937, 18598236, 17442971, 27039805, 26940200, 17849265, 35291620, 17195214 and 1 more
- PERP: ExTRI2; PMID 34649141
- BTK: ExTRI2 (7 up, 0 down); PMID 18292289, 19290921, 15501956, 24357726, 26254443, 19606213
- LCN2: ExTRI2, TRRUST (64 up, 2 down); PMID 15536164, 19707556, 20220144, 24391115, 27222093, 29861174, 19951994, 30856602 and 40 more
- PROM1 (prominin 1): ExTRI2 (6 up, 0 down); PMID 24572994, 26154152, 36184801, 27208741, 33576874, 29620292
- IKBKE: ExTRI2, NTNU Curated (14 up, 2 down); PMID 15939554, 15047827, 12736252, 22737270, 24812431, 16339277, 30032344, 19723087 and 8 more
- APOBEC3B: ExTRI2 (13 up, 0 down); PMID 34704004, 27577680, 26420215, 33323971, 30631898, 36766673
- TNFRSF12A: ExTRI2 (7 up, 0 down); PMID 17018610, 24337061, 27821799, 36690641, 33269537, 36626628
- NANOG: ExTRI2 (3 up, 0 down); PMID 25348805, 23437124, 34755264, 20882529, 32329191, 30606669
- BANP: ExTRI2; PMID 18981184
- SMAD7: ExTRI2, GEREDB (15 up, 9 down); PMID 10839991, 34560609, 18163503, 19266485, 22641218, 26975619, 15033458, 10995749 and 9 more
- FOS: ExTRI2, NTNU Curated (37 up, 0 down); PMID 15155743, 15314185, 24386331, 34452995, 23553791, 34089814, 34566650, 35453507 and 40 more
- ALKBH5: ExTRI2; PMID 34631277
- FLT4: ExTRI2, TRRUST (15 up, 0 down); PMID 19901262, 27639612, 34670407, 21166921, 27203545, 30381665, 25190507, 28598999
- TMOD1: ExTRI2 (2 up, 0 down); PMID 25398440
- MYD88: ExTRI2 (7 up, 3 down); PMID 29375693, 20702415, 35652821, 31692058, 32179652, 19723087, 37917301, 29891112 and 5 more
- CXCR6: ExTRI2 (3 up, 0 down); PMID 25345539, 17178924, 31199046
- LAMB2: ExTRI2; PMID 30597146
- IL19: ExTRI2, CytReg (2 up, 0 down); PMID 18539194, 33935453
- FABP6: ExTRI2; PMID 17909007
- CCL16: ExTRI2 (2 up, 0 down); PMID 28598999, 32319559
- ASPRV1: ExTRI2 (2 up, 0 down); PMID 29352261
- SELE (selectin E): ExTRI2, HTRI, TRRUST, TFactS, NTNU Curated, DoRothEA_A (198 up, 8 down); PMID 12408953, 10946302, 12885753, 19422386, 8878392, 11827962, 23042817, 18613029 and 190 more
- SPTLC2: ExTRI2 (2 up, 0 down); PMID 21167294
- GPX4 (glutathione peroxidase 4): ExTRI2 (8 up, 0 down); PMID 16223606, 37765018, 37268653, 38188604, 38034017
- POSTN: ExTRI2 (3 up, 1 down); PMID 27920156, 32344006, 36610396
- EGR2 (early growth response 2): ExTRI2 (5 up, 0 down); PMID 25553923, 26635523, 23485457, 33011290
- S100A11: ExTRI2 (3 up, 1 down); PMID 37879212, 31430050, 30662594, 37655336
- IL17F: ExTRI2 (2 up, 0 down); PMID 28537453, 19170127
- CAPN2: ExTRI2; PMID 22069124
- FABP5: ExTRI2 (2 up, 0 down); PMID 37414211, 20424164, 25147052, 33837625
- PDLIM1: ExTRI2; PMID 33658823
- HLA-B (major histocompatibility complex, class I, B): ExTRI2; PMID 9725221
- PINK1: ExTRI2 (7 up, 0 down); PMID 30250007, 25108683, 28580603, 25987559
- TRIM63: ExTRI2, NTNU Curated (16 up, 1 down); PMID 24064732, 21567392, 28930190, 17131360, 22538866, 35448536, 34816675, 23038752 and 11 more
- RIPK2: ExTRI2, TRRUST, DoRothEA_A (10 up, 0 down); PMID 19693652, 23918989, 37914353, 32561685, 11551959
- MST1: ExTRI2; PMID 34318610
- SENP1: ExTRI2; PMID 21777808
- CD200: ExTRI2 (4 up, 0 down); PMID 20833375, 26773707, 19386363
- TNFAIP1: ExTRI2; PMID 33159672, 17180352
- CXCR3: ExTRI2 (5 up, 0 down); PMID 30177620, 15249208
- GAD1: ExTRI2; PMID 33542926
- SLC8A1: ExTRI2 (5 up, 0 down); PMID 28813704, 22610174, 34131438, 23224876, 19164785, 21858195
- ETS1: ExTRI2 (5 up, 0 down); PMID 23552426, 37087499, 32612120, 31396656, 32435511
- SOD1: ExTRI2 (3 up, 2 down); PMID 15317858, 37759979, 23318928, 32555166, 32457070, 25996379
- FGF4: ExTRI2; PMID 31658764
- MAP3K7: ExTRI2 (11 up, 3 down); PMID 25659581, 36684655, 28912140, 24565101, 26002975, 26747895, 17277159, 32214905 and 7 more
- PLA2G10: ExTRI2; PMID 15157676
- PPP1R13L: ExTRI2 (3 up, 0 down); PMID 20600029
- KYNU (kynureninase): ExTRI2; PMID 27376248
- CREBBP: ExTRI2; PMID 6799258
- SUSD2: ExTRI2; PMID 25280001
- PML: ExTRI2 (2 up, 0 down); PMID 28515148
- CD248: ExTRI2; PMID 31746054
- BACH2: ExTRI2 (2 up, 0 down); PMID 26522720
- CCNA2: ExTRI2 (3 up, 0 down); PMID 21764057, 36283853, 12640121
- ROCK1: ExTRI2; PMID 24357726, 31002128
- PSMB5: ExTRI2; PMID 36915576
- TRPM7: ExTRI2; PMID 31444399
- ODC1: ExTRI2 (3 up, 0 down); PMID 15240510, 33542926, 36061341, 22579641, 17234720
- HLA-DRB1: NTNU Curated; PMID 15964798
- SPI1: ExTRI2; PMID 19966852
- TNIP3: ExTRI2, TRRUST (4 up, 0 down); PMID 18081698, 19464428, 25302363
- WNT3A: ExTRI2; PMID 29065410
- HSD11B1: ExTRI2 (9 up, 0 down); PMID 23512810, 24086653, 22294469, 24413279
- CCN4 (cellular communication network factor 4): ExTRI2; PMID 29689497
- ZC3H12D: ExTRI2; PMID 22036805
- ISG20: ExTRI2, NTNU Curated (3 up, 0 down); PMID 15064705
- SYTL1: ExTRI2 (3 up, 0 down); PMID 12137562
- TINF2: ExTRI2 (2 up, 0 down); PMID 21731707
- SNAI1: ExTRI2, TRRUST, DoRothEA_A (86 up, 2 down); PMID 17665043, 18477483, 19538137, 34352281, 22057485, 27912767, 15286702, 17563753 and 72 more
- GSS: ExTRI2 (4 up, 0 down); PMID 22075492, 30326393, 23318928, 22244891
- CALB1: ExTRI2; PMID 10414954
- CD163: ExTRI2 (5 up, 0 down); PMID 34146541, 22807450, 33233484, 36857852, 35053345, 26970370
- RNF145 (ring finger protein 145): ExTRI2; PMID 35365168
- BCLAF1: ExTRI2 (3 up, 1 down); PMID 26794446, 29969367, 21454709
- YWHAG: ExTRI2 (3 up, 0 down); PMID 23851690
- SPRY1: ExTRI2 (2 up, 1 down); PMID 20813052, 29228449, 27533779, 23469214
- DRD1: ExTRI2 (3 up, 0 down); PMID 36410273
- PAX8: ExTRI2 (2 up, 0 down); PMID 29407436, 30186235
- PEA15: ExTRI2; PMID 11279141
- EDARADD: ExTRI2; PMID 28024466, 37838280
- BID: ExTRI2; PMID 19960011, 20576605, 12063557
- LINC-ROR: ExTRI2; PMID 36155216
- IL6R: ExTRI2 (3 up, 0 down); PMID 25941940, 25501661, 26330186
- RCAN1 (regulator of calcineurin 1): ExTRI2 (4 up, 1 down); PMID 24359503, 35204088, 17641395, 34332425
- AQP9: ExTRI2 (2 up, 0 down); PMID 26119880
- ADAMTS5: ExTRI2 (14 up, 1 down); PMID 28570296, 31840212, 25494317, 31497227, 26438479, 23963448, 16798739, 33155655 and 7 more
- MAPK1: ExTRI2 (7 up, 2 down); PMID 30628717, 29758494, 22174449, 26935541, 19135439, 25337569, 23423712, 29789542 and 2 more
- PTGFR: ExTRI2, TRRUST (3 up, 0 down); PMID 16855208
- PTPN2: ExTRI2; PMID 21115548
- ABCB1: ExTRI2, TRRUST, TFactS, NTNU Curated, DoRothEA_A (116 up, 28 down); PMID 19763573, 12527911, 18234965, 10026303, 29693201, 20858479, 29456667, 32299816 and 117 more
- BAG3: ExTRI2 (9 up, 0 down); PMID 7207509, 22020323, 27075172, 22302993, 29962275
- ACKR3 (atypical chemokine receptor 3): ExTRI2 (6 up, 0 down); PMID 23352615, 24325913, 19623653, 20887389, 35165253
- USP28 (ubiquitin specific peptidase 28): ExTRI2; PMID 38076191
- SRRT: ExTRI2 (2 up, 0 down); PMID 26404762
- CEACAM1: ExTRI2, TRRUST (9 up, 0 down); PMID 11306560, 30778796, 11751883
- EPHA1: ExTRI2 (2 up, 0 down); PMID 37700193, 33199830
- OIP5: ExTRI2 (2 up, 0 down); PMID 37993335
- S100A10: ExTRI2; PMID 22069124
- ITGB2: ExTRI2 (2 up, 0 down); PMID 9024987, 36210579
- ETV1: ExTRI2; PMID 31966787
- PLPPR4: ExTRI2; PMID 9781666, 11244505, 15185841
- MMP10: ExTRI2 (2 up, 1 down); PMID 20064247, 24009192, 37441125
- RIGI: ExTRI2 (5 up, 0 down); PMID 30341420, 35891444, 29474875, 35242239, 28077651, 35748353
- IFNL3: ExTRI2, CytReg (8 up, 1 down); PMID 17785777, 36189352, 22685015, 24116050, 36448799, 34576716
- IDO1: ExTRI2 (46 up, 5 down); PMID 19693771, 35174623, 17483297, 25063873, 28077028, 32606966, 24696473, 25003339 and 32 more
- KRT18: ExTRI2; PMID 26280121
- LGALS3: ExTRI2 (24 up, 4 down); PMID 24650367, 10878445, 30402951, 26146960, 36982699, 10429136, 14961764, 25369297 and 10 more
- TDO2: ExTRI2; PMID 26363006
- BBC3 (BCL2 binding component 3): ExTRI2 (33 up, 1 down); PMID 19444283, 24065225, 27338072, 15102862, 32080167, 30524942, 23945234, 30185800 and 17 more
- MMP14: ExTRI2, TRRUST, DoRothEA_A (25 up, 3 down); PMID 19303700, 21627988, 11112697, 26464124, 20197385, 35809175, 15750784, 4291706 and 12 more
- WNT6: ExTRI2; PMID 24123681
- FTO: ExTRI2; PMID 31239444
- MIR34A: ExTRI2, NTNU Curated (8 up, 1 down); PMID 22292433, 29516639, 31130368, 29780367, 30718475, 23770291, 22496226, 27235866
- PAPPA: ExTRI2 (3 up, 0 down); PMID 16269458, 22997483
- APEX1: ExTRI2 (5 up, 0 down); PMID 33410354, 37364176, 23525727, 10932159, 15539619, 24659138, 11420300
- PRDM16: ExTRI2; PMID 28885620
- ROCK2: ExTRI2 (5 up, 0 down); PMID 29269245, 15276023, 26268439
- TYMS: ExTRI2 (4 up, 0 down); PMID 26850372, 23429291
- EGOT: ExTRI2; PMID 33789981
- APOH: ExTRI2 (2 up, 0 down); PMID 20665665
- RBBP4: ExTRI2; PMID 17244783
- NDRG2: ExTRI2 (2 up, 1 down); PMID 22138128, 31295529, 25823664
- ACTA2: ExTRI2 (4 up, 2 down); PMID 26722396, 31797546, 17640975, 26845355, 32070876, 26940740, 34379869
- HLA-E: ExTRI2, NTNU Curated (4 up, 0 down); PMID 1423646, 8428579, 11137213
- GYS1: ExTRI2; PMID 37660913
- CDKN2C: ExTRI2; PMID 31853279, 36283853
- CCL11 (C-C motif chemokine ligand 11): ExTRI2, HTRI, TRRUST, TFactS, CytReg, DoRothEA_A (53 up, 4 down); PMID 11076795, 16604092, 10586089, 14660485, 15972682, 15531761, 16428072, 18714023 and 30 more
- DKK4: ExTRI2; PMID 18508042
- CSH1: ExTRI2; PMID 25150190
- RETNLB: ExTRI2; PMID 33828480
- LIMD1: ExTRI2; PMID 29464072
- PDCD5: NTNU Curated; PMID 24343129
- SLC17A5: ExTRI2; PMID 33542926
- APC: ExTRI2; PMID 26381186, 12574341
- CCL17: ExTRI2, CytReg (41 up, 3 down); PMID 19122653, 33264064, 34208434, 32038772, 33652742, 18604255, 11306430, 28949055 and 29 more
- EFHD2: ExTRI2 (2 up, 0 down); PMID 23700395, 19693767
- BIRC6: ExTRI2; PMID 23103562
- G0S2: ExTRI2, HTRI; PMID 18226221, 19706769
- AQP8: ExTRI2; PMID 32705263
- IRF7: ExTRI2, HTRI, TRRUST, TFactS, DoRothEA_A (16 up, 1 down); PMID 11877397, 15265881, 16982926, 20100814, 11711629, 22653339, 33255528, 34350857 and 5 more
- LY96: ExTRI2 (4 up, 1 down); PMID 19201903, 20092898, 25620076, 15240737
- CCL1 (C-C motif chemokine ligand 1): ExTRI2, CytReg (8 up, 0 down); PMID 17900530, 19302817, 8207245, 33808264, 36912612, 9163346
- SRF: ExTRI2; PMID 8670842, 10085083
- TNFSF4: ExTRI2, NTNU Curated (3 up, 0 down); PMID 23439304, 23791017, 19220210, 27492902, 24091983
- NTRK2: ExTRI2 (2 up, 0 down); PMID 32775002, 23185507
- BRINP3: ExTRI2; PMID 25251368
- NPPB: ExTRI2, TRRUST, SIGNOR (3 up, 0 down); PMID 15837525, 21900689, 37551283, 10587524
- VCAM1: ExTRI2, HTRI, TRRUST, TFactS, NTNU Curated, DoRothEA_A (536 up, 16 down); PMID 16249517, 10496926, 10329958, 10946302, 11359843, 16271621, 16317091, 16385502 and 488 more
- PRF1: NTNU Curated (2 up, 0 down); PMID 12133954, 12700414
- MT3: ExTRI2; PMID 12673201
- FANCD2: ExTRI2 (3 up, 1 down); PMID 23538752, 25838973, 24040035, 19934314, 23764397
- CRH: ExTRI2, NTNU Curated (11 up, 0 down); PMID 22734038, 24276461, 29374256, 23385670, 26307012, 30642670, 25926400, 23239753
- CFTR: ExTRI2, TRRUST, TFactS, DoRothEA_A (11 up, 0 down); PMID 11114294, 11278608, 24901709, 23640294
- BCL2L2: ExTRI2 (3 up, 0 down); PMID 16924235, 15611130, 36853387
- WNT7B: ExTRI2 (2 up, 0 down); PMID 22677559, 22328140
- PLAG1: ExTRI2; PMID 20388792
- MUC6 (mucin 6, oligomeric mucus/gel-forming (gene/pseudogene)): ExTRI2, TRRUST (2 up, 0 down); PMID 15979574
- CCL21: ExTRI2, TRRUST, CytReg, DoRothEA_A (6 up, 0 down); PMID 20953353, 15470505, 19502791, 33158173, 14617751, 22593548
- MMP11: ExTRI2; PMID 28107418
- RCN1: ExTRI2; PMID 28319095
- CFLAR: ExTRI2, TRRUST, GOA, DoRothEA_A (79 up, 13 down); PMID 15750764, 15986355, 19343319, 15723831, 18222423, 18073330, 28485511, 11359904 and 102 more
- STX2: ExTRI2 (3 up, 0 down); PMID 29855462, 12164866
- TBC1D4: ExTRI2 (2 up, 0 down); PMID 31375681, 21987722
- ZNF202: ExTRI2; PMID 26922321, 22498566
- EFNA1: ExTRI2 (2 up, 0 down); PMID 12213581, 11278471
- CTTN: ExTRI2; PMID 16652145
- TLR7: ExTRI2, TRRUST (6 up, 0 down); PMID 16423052, 20658750, 19426145, 29872132, 32009304, 33577041
- FBXO32: ExTRI2 (9 up, 0 down); PMID 28930190, 17131360, 35448536, 23038752, 24453411, 32843684, 16928772, 21300557 and 2 more
- ANGPT2: ExTRI2 (2 up, 0 down); PMID 10708557, 25779598, 37475697, 36184060
- RARA: ExTRI2; PMID 25886043
- MIR3142HG: ExTRI2; PMID 30619270
- GATA3: ExTRI2, TRRUST, DoRothEA_A (12 up, 0 down); PMID 20660789, 20937549, 11135577, 32461377, 28842936, 19686049, 23184953, 15039422 and 3 more
- PRMT1: ExTRI2; PMID 14557285, 26911452
- NLRC5: ExTRI2 (3 up, 0 down); PMID 37738976, 25820389, 25919455
- SCN10A: ExTRI2 (2 up, 0 down); PMID 29545351, 36232927
- MMP12: ExTRI2, TRRUST (13 up, 0 down); PMID 20051654, 22799384, 25592709, 21440540, 24627968, 27377745, 21960547, 23456298 and 4 more
- OSM: ExTRI2, CytReg (5 up, 1 down); PMID 25187949, 36829975, 35011361, 36903664, 35723323
- ID2: ExTRI2; PMID 23341364
- SOCS3 (suppressor of cytokine signaling 3): ExTRI2, TRRUST, NTNU Curated, DoRothEA_A (19 up, 7 down); PMID 23335796, 23386688, 27057692, 18989459, 30093408, 27286706, 36930690, 25642823 and 12 more
- LRRC32: ExTRI2 (2 up, 0 down); PMID 32499651
- TNIP1: ExTRI2 (5 up, 1 down); PMID 30319618, 22001530, 30761389, 23448136, 23228856, 25302363, 19464428, 29776374 and 2 more
- ACOD1: ExTRI2 (3 up, 0 down); PMID 35586249, 32601305, 37115931
- LEF1: ExTRI2 (5 up, 0 down); PMID 17445771, 22436613, 20018240
- IGF2: ExTRI2 (4 up, 2 down); PMID 27546618, 30375448, 26837769, 24558376, 26635522, 29858072
- DDR2: ExTRI2; PMID 26772530
- EDAR: ExTRI2 (2 up, 0 down); PMID 11882293, 19619491
- ARG2: ExTRI2; PMID 33483748
- IL4: ExTRI2, TRRUST, TFactS, CytReg, GEREDB, DoRothEA_A (50 up, 9 down); PMID 12516545, 20100814, 8135784, 8524816, 8083467, 19915002, 15048722, 21989417 and 31 more
- HIF3A: ExTRI2 (2 up, 0 down); PMID 25847716, 21069422, 29643458
- IL17C: ExTRI2, HTRI, TRRUST, CytReg, DoRothEA_A (19 up, 0 down); PMID 21628458, 37263138, 29203240, 23892590, 23944933, 36130829, 36865346
- ICAM3 (intercellular adhesion molecule 3): ExTRI2; PMID 16792588, 19410630
- MIR505: ExTRI2; PMID 31768526
- METTL14: ExTRI2; PMID 37741915
- F3: ExTRI2, HTRI, TRRUST, TFactS, GEREDB, NTNU Curated, DoRothEA_A (71 up, 2 down); PMID 18226221, 11057875, 11157486, 19167713, 9867853, 12746898, 20303465, 15242552 and 70 more
- PLAUR: ExTRI2, TRRUST, TFactS, DoRothEA_A (54 up, 2 down); PMID 19020743, 12244126, 10824110, 27377703, 29945448, 19818349, 22261521, 21081472 and 23 more
- HPSE: ExTRI2, TRRUST (30 up, 1 down); PMID 14558943, 17715045, 28478303, 28938567, 27016342, 28490587, 19956890, 25727320 and 12 more
- HLA-A: ExTRI2, TRRUST, GEREDB (4 up, 1 down); PMID 19428110, 1565643, 9725221, 18425730, 8265591
- PFN1: ExTRI2; PMID 33039053
- IL17RB: ExTRI2 (2 up, 0 down); PMID 25340344, 28421819
- BCL2L1: ExTRI2, TRRUST, TFactS, NTNU Curated, DoRothEA_A (248 up, 15 down); PMID 12226754, 14978135, 15756023, 15856023, 15986355, 16904634, 18223231, 20066113 and 350 more
- ACTN4: ExTRI2 (2 up, 0 down); PMID 29706658, 30879239, 35756932
- NTSR1: ExTRI2; PMID 17947706
- EBI3: ExTRI2, TRRUST, TFactS, CytReg, DoRothEA_A (19 up, 0 down); PMID 9733827, 15728491, 24214980, 19556516, 17947455, 37310504, 15793300, 35223841 and 2 more
- CYP3A7: ExTRI2, TRRUST; PMID 19928584, 19275551, 11495920
- MAST3: ExTRI2; PMID 34854396
- CCR8: ExTRI2 (2 up, 0 down); PMID 37935468, 33589525
- PYY: ExTRI2; PMID 27405092
- CASP3 (caspase 3): ExTRI2, TRRUST (30 up, 11 down); PMID 20056115, 25910628, 30655851, 31813339, 31864713, 20035051, 21751149, 33280472 and 47 more
- OLR1: ExTRI2, TRRUST (35 up, 3 down); PMID 15001526, 24615033, 25135647, 16484599, 30807932, 21544615, 15346645, 12829655 and 21 more
- TGM1: ExTRI2 (5 up, 0 down); PMID 33841016, 26305102, 30317634
- C3AR1: ExTRI2; PMID 35837068
- GALR1: ExTRI2 (4 up, 0 down); PMID 9928160, 10801272, 15475749
- PPP1R1B: ExTRI2 (4 up, 0 down); PMID 27590997, 27789656
- F7: ExTRI2; PMID 12697128
- DCSTAMP: ExTRI2 (3 up, 0 down); PMID 20515776, 17402846, 33182361
- SFTPB: ExTRI2; PMID 11053014
